Organism: Neurospora crassa (strain ATCC 24698 / 74-OR23-1A / CBS 708.71 / DSM 1257 / FGSC 987)

Sub-pathway: lanosterol from farnesyl diphosphate
Step 1 of 3: Probable squalene synthase, gene erg-6, UniProt Q7S4Z6, EC 2.5.1.21
  2 (2E,6E)-farnesyl diphosphate + NADPH + H(+) = squalene + 2 diphosphate + NADP(+) [RHEA:32295]
  2 (2E,6E)-farnesyl diphosphate + NADH + H(+) = squalene + 2 diphosphate + NAD(+) [RHEA:32299]
  Cofactors: Mg(2+)
  Location: Endoplasmic reticulum membrane; Multi-pass membrane protein

Pathway: lanosterol biosynthesis (terpene metabolism) in Neurospora crassa (strain ATCC 24698 / 74-OR23-1A / CBS 708.71 / DSM 1257 / FGSC 987).
